Subunit: CYP2A6
Organism: Homo sapiens

Complexes listed under this subunit:
- CYP2A6 x4 [PDB; PDB:2fdv, PDB:3ebs, PDB:4rui, PDB:1z11, PDB:2fdy, PDB:3t3r, PDB:3t3q, PDB:2fdu]